G13 signaling
Homo sapiens pathway, WikiPathways WP524
Classified as: G protein mediated signaling pathway; G protein mediated signaling pathway via Galpha12/Galpha13 family

The G13 subunit is an alpha unit of heterotrimeric G proteins that regulates cell processes through the use of guanine nucleotide exchange factors. G13 regulates actin cytoskeletal remodeling in cells and is essential for receptor tyrosine kinase-induced migration of fibroblast and endothelial cells.

Source: Wikipedia

Proteins on this pathway have targeted assays available via the CPTAC Assay Portal

Steps of the pathway (the order is not curated; it follows the arrows of the diagram):
1. GNA13 leads to ARHGEF1
2. ARHGEF1 leads to RHOA
3. RHOA leads to RTKN:PKN1:RHPN2:MYBPH:CIT:ROCK1:ROCK2 complex
4. RHOA leads to DIAPH1 + PIP5K2A (PIP4K2A)
5. RHOA leads to Activated Rho A (with PIK3R2)
6. RTKN:PKN1:RHPN2:MYBPH:CIT:ROCK1:ROCK2 complex leads to Contraction & Actin-Myosin Interaction, Focal Adhesion Stress Fiber Contraction (with (PPP1CB, MYL1); dashed line)
7. DIAPH1 leads to PFN1 (dashed line)
8. PFN1 leads to Actin Polymerization (dashed line)
9. Activated Rho A leads to (ARHGDIB, ARHGDIG)
10. (ARHGDIB, ARHGDIG) leads to CDC42
11. CDC42 leads to TNK2
12. CDC42 leads to (WASL, WAS)
13. CDC42 leads to IQGAP2:IQGAP1:PIK3CD:PIK3CB:PAK3:MAP3K4:PIK3CA:RPS6KB1 complex
14. CIT leads to Cytokinesis (dashed line)
15. PIP5K2A (PIP4K2A) leads to Actin Polymerization (dashed line)
16. CYFIP1 leads to Membrane Ruffling (dashed line)
17. SH3MD2 (SH3RF1) leads to MAPK10
18. MAPK10 leads to Anti-Apoptotic
19. ARHGDIG leads to RAC1
20. RAC1 leads to (CYFIP1, SH3MD2 (SH3RF1), PIP5K2A (PIP4K2A))
21. RAC1 leads to LIMK1 (dashed line)
22. RAC1 leads to IQGAP2:IQGAP1:PIK3CD:PIK3CB:PAK3:MAP3K4:PIK3CA:RPS6KB1 complex
23. LIMK1 leads to CFL1
24. WAS leads to CALM1
25. CALM1 leads to Actin Polymerization Filopodia Formation (dashed line)
26. PAK3 leads to Stress Fiber Disappearance (dashed line)
27. (CFL2, CFL1) inhibits Disassembly of Actin (dashed line)
28. IQGAP2 leads to Actin Reorganization Cell-Cell Adhesion

Gene products (38): RTKN, PKN1, CFL2, RHPN2, RHOA, PFN1, ARHGEF1, CYFIP1, GNA13, IQGAP2, IQGAP1, PIK3CD, ARHGDIB, PIK3CB, SH3RF1, LIMK1, MYBPH, RAC1, TNK2, PAK3, PIP4K2A, MAPK10, CALM1, WASL, PIK3R2, PPP1CB, WAS, MAP3K4, MYL1, CIT, ARHGDIG, ROCK1, DIAPH1, PIK3CA, CDC42, RPS6KB1, ROCK2, CFL1

References:
- Neves SR et al. (2002) G protein pathways. Science. PMID 12040175